Target: DLX4
Organism: Homo sapiens
Identifier: Q92988
Protein name: Homeobox protein DLX-4

Regulation collected from pathway and interaction resources:
RBPJ (Recombining binding protein suppressor of hairless) represses transcription of DLX4 [TFactS; PMID 15979417]
Binding partners, no direction known: ABL1 [DOMINO, SPIKE; PMID 17474147]; CRK [DOMINO, SPIKE; PMID 17474147]; FYN [DOMINO, SPIKE; PMID 17474147]; GRB2 [DOMINO, SPIKE; PMID 17474147]; MAGED1 [HPRD, SPIKE; PMID 11084035, 16713569]; NCK1 [DOMINO, SPIKE; PMID 17474147]; PIK3R1 [DOMINO, SPIKE; PMID 17474147]; PLCG1 [DOMINO, InnateDB, SPIKE; PMID 17474147]; SRC [DOMINO, SPIKE; PMID 17474147]

Intercellular roles and location: intracellular